Compound: 4-Acetamido-2-amino-6-nitrotoluene
KEGG compound C16420

[Properties]
* Formula: C9H11N3O3
* Exact mass: 209.0800
* Mol weight: 209.20

[Reactions]
* 2,4-Diamino-6-nitrotoluene + Acetyl-CoA <=> 4-Acetamido-2-amino-6-nitrotoluene + CoA (R08036, EC 2.3.1.5)

[Pathways]
* Nitrotoluene degradation (map00633)
* Microbial metabolism in diverse environments (map01120)

[Cross-references]
* PubChem: 47205718
* ChEBI: 20302
* J-GLOBAL: J960.990C
